A2M (alpha-2-macroglobulin)
Signalling relations curated in SPIKE. Organism: Homo sapiens.

- Downstream: A2M inhibits (-) F2. Extracted automatically from Kegg XML filespath:hsa04610
- Downstream: A2M inhibits (-) PLG. Extracted automatically from Kegg XML filespath:hsa04610
- Downstream: A2M regulates (effect not stated) LRP1. Extracted automatically from Kegg XML filespath:hsa05010
- Interacts with: SPACA3 [PMID 2467766]; C11orf58 (Y2H) [PMID 16169070, 17145710]; KIFAP3 (Y2H) [PMID 16169070]; KIR3DL1 (Y2H) [PMID 18624398]; GRB2 (Y2H) [PMID 18624398]